Organism: Homo sapiens

Transport
Hydrogen Ion: Cytosol => Extracellular Space; transporter in Endothelium, Cell Membrane

Function
Non-catalytic subunit of the peripheral V1 complex of vacuolar ATPase. V-ATPase is responsible for acidifying a variety of intracellular compartments in eukaryotic cells

Enzyme or complex: V-type proton ATPase subunit B (V-type proton ATPase subunit B, kidney isoform, ATP6V1B1, UniProt P15313)